# Nephrotic syndrome
KEGG disease H01657
Category: Urinary system disease

Nephrotic syndrome (NPHS) is a heterogeneous group of disorders characterized by heavy proteinuria (more than 3.5 grams per day), hypoalbuminemia, hyperlipidemia, and edema. Congenital nephrotic syndrome is most frequently related to mutations in genes specific for structural integrity of the glomerular basement membrane and associated filtration structures within the kidney, resulting in massive leakage of plasma proteins into the urine. First line treatment is with oral corticosteroids, but some patients do not respond to this treatment. Steroid-resistant nephrotic syndrome (SRNS) typically manifests histologically as focal segmental glomerulosclerosis. Calcineurin inhibitors with/without intravenous methylprednisolone pulse therapy (MPT) constitute the standard treatment for SRNS. It has been reported that additional rituximab treatment combined with conventional MPT and immunosuppressive agents is a promising option.

Genes:
* (NPHS1) NPHS1 (NPHS1 adhesion molecule, nephrin)
* (NPHS2) NPHS2 (NPHS2 stomatin family member, podocin)
* (NPHS3) PLCE1 (phospholipase C epsilon 1)
* (NPHS4) WT1 (WT1 transcription factor)
* (NPHS5) LAMB2 (laminin subunit beta 2)
* (NPHS6) PTPRO (protein tyrosine phosphatase receptor type O)
* (NPHS7) DGKE (diacylglycerol kinase epsilon)
* (NPHS8) ARHGDIA (Rho GDP dissociation inhibitor alpha)
* (NPHS9) COQ8B (coenzyme Q8B)
* (NPHS10) EMP2 (epithelial membrane protein 2)
* (NPHS11) NUP107 (nucleoporin 107)
* (NPHS12) NUP93 (nucleoporin 93)
* (NPHS13) NUP205 (nucleoporin 205)
* (NPHS14) SGPL1 (sphingosine-1-phosphate lyase 1)
* (NPHS15) MAGI2 (membrane associated guanylate kinase, WW and PDZ domain containing 2)
* (NPHS16) KANK2 (KN motif and ankyrin repeat domains 2)
* (NPHS17) NUP85 (nucleoporin 85)
* (NPHS18) NUP133 (nucleoporin 133)
* (NPHS19) NUP160 (nucleoporin 160)
* (NPHS20) TBC1D8B (TBC1 domain family member 8B)
* (NPHS21/25) AVIL (advillin)
* (NPHS22) NOS1AP (nitric oxide synthase 1 adaptor protein)
* (NPHS23) KIRREL1 (kirre like nephrin family adhesion molecule 1)
* (NPHS24) DAAM2 (dishevelled associated activator of morphogenesis 2)
* (NPHS26) LAMA5 (laminin subunit alpha 5)

Pathways:
* IGSF CAM signaling (hsa04517)
* Integrin signaling (hsa04518)

Networks:
* IgSF CAM signaling (nt06546)
* Integrin signaling (nt06548)

Drugs:
* Triamcinolone acetonide
* Dexamethasone
* Dexamethasone sodium phosphate
* Hydrocortisone
* Hydrocortisone sodium succinate
* Prednisolone
* Prednisolone sodium phosphate
* Chlorothiazide sodium
* Chlorthalidone
* Metolazone
* Bumetanide
* Ethacrynic acid
* Spironolactone
* Triamterene
* Spironolactone and hydrochlorothiazide
* Methylprednisolone
* Corticotropin
* Cyclophosphamide

Subgroups:
* Finnish congenital nephrosis (CNF/NPHS1)

Classification:
* Human diseases in ICD-11 classification > 16 Diseases of the genitourinary system > Diseases of the urinary system > Glomerular diseases > GB41  Nephrotic syndrome
* Pathway-based classification of diseases > Cellular processes > nt06546  IgSF CAM signaling
* Pathway-based classification of diseases > Cellular processes > nt06548  Integrin signaling

Cross-references:
* ICD-11: GB41
* MeSH: D009404
* OMIM: 256300 600995 610725 256370 614199 614196 615008 615244 615573 615861 616730 616892 616893 617575 617609 617783 618176 618177 618178 301028 618594 619155 619201 619263 620049

References:
* Gubler MC. Nephrotic syndrome: Genetic testing in steroid-resistant nephrotic syndrome. Nat Rev Nephrol 7:430-1 (2011) doi:10.1038/nrneph.2011.75
* Benoit G et al. Hereditary kidney diseases: highlighting the importance of classical Mendelian phenotypes. Ann N Y Acad Sci 1214:83-98 (2010) doi:10.1111/j.1749-6632.2010.05817.x
* Bierzynska A et al. Genomic and clinical profiling of a national nephrotic syndrome cohort advocates a precision medicine approach to disease management. Kidney Int 91:937-947 (2017) PMID:28117080 [NPHS1-13]
* Janecke AR et al. Deficiency of the sphingosine-1-phosphate lyase SGPL1 is associated with congenital nephrotic syndrome and congenital adrenal calcifications. Hum Mutat 38:365-372 (2017) PMID:28181337 [NPHS14]
* Bierzynska A et al. MAGI2 Mutations Cause Congenital Nephrotic Syndrome. J Am Soc Nephrol 28:1614-1621 (2017) PMID:27932480 [NPHS15]
* Gee HY et al. KANK deficiency leads to podocyte dysfunction and nephrotic syndrome. J Clin Invest 125:2375-84 (2015) PMID:25961457 [NPHS16]
* Braun DA et al. Mutations in multiple components of the nuclear pore complex cause nephrotic syndrome. J Clin Invest 128:4313-4328 (2018) PMID:30179222 [NPHS12_13_17_18_19]
* Rao J et al. Advillin acts upstream of phospholipase C 1 in steroid-resistant nephrotic syndrome. J Clin Invest 127:4257-4269 (2017) PMID:29058690 [NPHS21]
* Majmundar AJ et al. Recessive NOS1AP variants impair actin remodeling and cause glomerulopathy in humans and mice. Sci Adv 7:eabe1386 (2021) PMID:33523862 [NPHS22]
* Solanki AK et al. Mutations in KIRREL1, a slit diaphragm component, cause steroid-resistant nephrotic syndrome. Kidney Int 96:883-889 (2019) PMID:31472902 [NPHS23]
* Schneider R et al. DAAM2 Variants Cause Nephrotic Syndrome via Actin Dysregulation. Am J Hum Genet 107:1113-1128 (2020) PMID:33232676 [NPHS24]
* Braun DA et al. Genetic variants in the LAMA5 gene in pediatric nephrotic syndrome. Nephrol Dial Transplant 34:485-493 (2019) PMID:29534211 [NPHS26]
